References for The DUF1640 Domain-containing Protein (DUF1640) Family (TC 9.B.466)

Dederer, V. and M.K. Lemberg. (2021). Transmembrane dislocases: a second chance for protein targeting. Trends Cell Biol. 31: 898-911.